Pathways adapted from KEGG
Identification of functional modules that correlate with phenotypic difference: the influence of network topology. Jui-Hung Hung, et al. Genome Biol. 2010;11(2):R23-R23. PMC2872883, F1

Pathways adapted from KEGG. (a) Renal cell carcinoma. (b) MAPK signaling pathway. (c) Axon guidance. (d) Amyotrophic lateral sclerosis. (e) Fcε RI signaling pathway. (f) Gonadotropin-releasing hormone signaling pathway. (g) Jak-STAT signaling pathway. (h) Basal cell carcinoma. Red indicates an abnormality.
